# MCHR1
Type: protein
Organism: Homo sapiens
Identifier: Q99705
Protein name: Melanin-concentrating hormone receptor 1

Targets:
- MCHR1 up-regulates the activity of GNAI1 by binding. PMID 31160049
- MCHR1 up-regulates the activity of GNAI3 by binding. PMID 31160049
- MCHR1 up-regulates the activity of GNAL by binding. PMID 31160049
- MCHR1 up-regulates the activity of GNAO1 by binding. PMID 31160049
- MCHR1 up-regulates the activity of GNAQ by binding. PMID 31160049
- MCHR1 up-regulates the activity of GNAS by binding. PMID 31160049